# SNW domain-containing protein 1
KEGG ortholog K06063
Symbol: SNW1, SKIIP, SKIP

[Pathways]
Spliceosome (map03040)
Notch signaling pathway (map04330)
Epstein-Barr virus infection (map05169)
Viral carcinogenesis (map05203)

[Functional classification]
KEGG Orthology (KO) > Brite Hierarchies > Protein families: genetic information processing > Spliceosome
Spliceosome > Complex B > Other components > Prp19-related factors
Spliceosome > Complex C > Other components > Prp19-related factors

[Genes in model organisms]
Homo sapiens (human): SNW1
Mus musculus (house mouse): Snw1
Drosophila melanogaster (fruit fly): Bx42
Caenorhabditis elegans (nematode): skp-1
Saccharomyces cerevisiae (budding yeast): PRP45
Arabidopsis thaliana (thale cress): SKIP
Rattus norvegicus (rat): Snw1
Danio rerio (zebrafish): snw1
Schizosaccharomyces pombe (fission yeast): prp45
Oryza sativa japonica (Japanese rice): 107275655, 4330796

[References]
Wahl MC et al. The spliceosome: design principles of a dynamic RNP machine. Cell 136:701-18 (2009) doi:10.1016/j.cell.2009.02.009
Figueroa JD and Hayman MJ. The human Ski-interacting protein functionally substitutes for the yeast PRP45 gene. Biochem Biophys Res Commun 319:1105-9 (2004) doi:10.1016/j.bbrc.2004.05.096
